Pathway: IMP biosynthesis via de novo pathway
Organism: Rhodopseudomonas palustris (strain BisB5)

Class: Purine metabolism

Sub-pathway: 5-amino-1-(5-phospho-D-ribosyl)imidazole from N(2)-formyl-N(1)-(5-phospho-D-ribosyl)glycinamide
Step 1 of 2: Phosphoribosylformylglycinamidine synthase subunit PurL, gene purL (RPD_1752), UniProt Q13AA1, EC 6.3.5.3
  N(2)-formyl-N(1)-(5-phospho-beta-D-ribosyl)glycinamide + L-glutamine + ATP + H2O = 2-formamido-N(1)-(5-O-phospho-beta-D-ribosyl)acetamidine + L-glutamate + ADP + phosphate + H(+) [RHEA:17129]
  Location: Cytoplasm
  Evidence for the pathway: by sequence model
